Drug: Imolamine (INN)
KEGG drug D07159

## Properties
- Formula: C14H20N4O
- Exact mass: 260.1637
- Mol weight: 260.3348

## Efficacy
- Vasodilator (coronary)

## Classification
- Anatomical Therapeutic Chemical (ATC) classification > C CARDIOVASCULAR SYSTEM > C01 CARDIAC THERAPY > C01D VASODILATORS USED IN CARDIAC DISEASES > C01DX Other vasodilators used in cardiac diseases > C01DX09 Imolamine

## Comment
- ATC code: C01DX09

## Cross-references
- CAS: 318-23-0
- PubChem: 51091498
- ChEMBL: CHEMBL2104282
- LigandBox: D07159
- NIKKAJI: J5.666I
